pteridine-containing compound metabolic process (GO:0042558) - cytosolic
Organism: Schizosaccharomyces pombe
Type: Gene Ontology causal activity model

Activities:
1. aminodeoxychorismate synthase activity, enabled by abz1 [biological aspect of ancestor, sequence orthology: GO_REF:0000024, GO_REF:0000033]
   chorismate(2-) (located in cytosol) + L-glutamine zwitterion (located in cytosol) => L-glutamate(1-) (located in cytosol) + 4-amino-4-deoxychorismate(1-) (located in cytosol) [GO_REF:0000024, GO_REF:0000033]
   occurs in: cytosol [PMID 16823372]
   part of: folic acid biosynthetic process [GO_REF:0000024]

2. 4-amino-4-deoxychorismate lyase activity, enabled by abz2 [sequence orthology: GO_REF:0000024]
   4-amino-4-deoxychorismate(1-) (located in cytosol) => pyruvate (located in cytosol) + 4-aminobenzoate (located in cytosol) [GO_REF:0000024]
   occurs in: cytosol [PMID 16823372]
   part of: folic acid biosynthetic process [GO_REF:0000024]

3. GTP cyclohydrolase I activity, enabled by fol2 [biological aspect of ancestor: GO_REF:0000033]
   GTP(4-) (located in cytosol) => 7,8-dihydroneopterin 3'-triphosphate(4-) (located in cytosol) + formate (located in cytosol) [GO_REF:0000033]
   occurs in: cytosol [PMID 16823372]
   part of: tetrahydrofolate biosynthetic process [GO_REF:0000002]

4. dihydroneopterin aldolase activity, enabled by fol1 [sequence similarity: GO_REF:0000024]
   7,8-dihydroneopterin (located in cytosol) => 2-amino-6-(hydroxymethyl)-7,8-dihydropteridin-4-one (located in cytosol) + glycolaldehyde (located in cytosol) [GO_REF:0000024]
   occurs in: cytosol [PMID 16823372]
   part of: folic acid biosynthetic process [GO_REF:0000024]

5. 2-amino-4-hydroxy-6-hydroxymethyldihydropteridine diphosphokinase activity, enabled by fol1 [sequence similarity: GO_REF:0000024]
   2-amino-6-(hydroxymethyl)-7,8-dihydropteridin-4-one (located in cytosol) => (7,8-dihydropterin-6-yl)methyl diphosphate(3-) (located in cytosol) [GO_REF:0000024]
   occurs in: cytosol [PMID 16823372]
   part of: folic acid biosynthetic process [GO_REF:0000024]

6. dihydropteroate synthase activity, enabled by fol1 [biological aspect of ancestor: GO_REF:0000033]
   (7,8-dihydropterin-6-yl)methyl diphosphate(3-) (located in cytosol) + 4-aminobenzoate (located in cytosol) => 7,8-dihydropteroate (located in cytosol) + diphosphate(3-) (located in cytosol) [GO_REF:0000033]
   occurs in: cytosol [PMID 16823372]
   part of: folic acid biosynthetic process [GO_REF:0000024]

7. dihydrofolate synthase activity, enabled by fol3 [biological aspect of ancestor: GO_REF:0000033]
   L-glutamate(1-) (located in cytosol) + 7,8-dihydropteroate (located in cytosol) => dihydrofolate(2-) [GO_REF:0000033]
   occurs in: cytosol [PMID 16823372]
   part of: folic acid-containing compound biosynthetic process [GO_REF:0000033]

8. dihydrofolate reductase activity, enabled by dfr1 [biological aspect of ancestor, genetic interaction: GO_REF:0000033, PMID 8088538]
   dihydrofolate(2-) => (6S)-5,6,7,8-tetrahydrofolate(2-) (located in cytosol) [GO_REF:0000033, PMID 8088538]
   occurs in: cytosol [PMID 16823372]
   part of: folic acid metabolic process [GO_REF:0000033]

9. formate-tetrahydrofolate ligase activity, enabled by thf1 [direct assay: PMID 8226914]
   (6S)-5,6,7,8-tetrahydrofolate(2-) (located in cytosol) + formate (located in cytosol) => (6R)-10-formyltetrahydrofolate(2-) (located in cytosol) [GO_REF:0000024, GO_REF:0000033, PMID 8226914]
   occurs in: cytosol [GO_REF:0000033, PMID 16823372]
   part of: tetrahydrofolate interconversion [PMID 8226914]

10. formate-tetrahydrofolate ligase activity, enabled by ade9 [sequence similarity: GO_REF:0000024]
   (6S)-5,6,7,8-tetrahydrofolate(2-) (located in cytosol) + formate (located in cytosol) => (6R)-10-formyltetrahydrofolate(2-) (located in cytosol) [GO_REF:0000024, GO_REF:0000033]
   occurs in: cytosol [GO_REF:0000033]
   part of: tetrahydrofolate interconversion [GO_REF:0000024]

11. methylenetetrahydrofolate dehydrogenase (NADP+) activity, enabled by ade9 [biological aspect of ancestor: GO_REF:0000033]
   (6R)-5,10-methylenetetrahydrofolate(2-) (located in cytosol) => (6R)-5,10-methenyltetrahydrofolate (located in cytosol) [GO_REF:0000033, PMID 12112238]
   occurs in: cytosol [GO_REF:0000033]
   part of: tetrahydrofolate interconversion [GO_REF:0000024]

12. methylenetetrahydrofolate dehydrogenase (NADP+) activity, enabled by thf1 [biological aspect of ancestor, direct assay: GO_REF:0000033, PMID 8226914]
   (6R)-5,10-methylenetetrahydrofolate(2-) (located in cytosol) => (6R)-5,10-methenyltetrahydrofolate (located in cytosol) [GO_REF:0000033, PMID 12112238, PMID 8226914]
   occurs in: cytosol [GO_REF:0000033, PMID 16823372]
   part of: tetrahydrofolate interconversion [PMID 8226914]

13. methenyltetrahydrofolate cyclohydrolase activity, enabled by ade9 [biological aspect of ancestor: GO_REF:0000033]
   (6R)-5,10-methenyltetrahydrofolate (located in cytosol) => (6R)-10-formyltetrahydrofolate(2-) (located in cytosol) [GO_REF:0000033]
   occurs in: cytosol [GO_REF:0000033]
   part of: tetrahydrofolate interconversion [GO_REF:0000024]

14. phosphoribosylglycinamide formyltransferase activity, enabled by ade5 [biological aspect of ancestor: GO_REF:0000033]
   (6R)-10-formyltetrahydrofolate(2-) (located in cytosol) + N(1)-(5-phospho-beta-D-ribosyl)glycinamide(1-) (located in cytosol) => (6S)-5,6,7,8-tetrahydrofolate(2-) (located in cytosol) + N(2)-formyl-N(1)-(5-phospho-beta-D-ribosyl)glycinamide(2-) (located in cytosol) [GO_REF:0000033]
   occurs in: cytosol [GO_REF:0000033]
   part of: 'de novo' IMP biosynthetic process [GO_REF:0000033]

15. phosphoribosylaminoimidazolecarboxamide formyltransferase activity, enabled by ade10 [biological aspect of ancestor, direct assay, mutant phenotype: GO_REF:0000033, PMID 24186301, PMID 9802209]
   (6R)-10-formyltetrahydrofolate(2-) (located in cytosol) + 5-amino-1-(5-phospho-D-ribosyl)imidazole-4-carboxamide(2-) (located in cytosol) => (6S)-5,6,7,8-tetrahydrofolate(2-) (located in cytosol) + 5-formamido-1-(5-phospho-D-ribosyl)imidazole-4-carboxamide(2-) (located in cytosol) [GO_REF:0000033, PMID 24186301, PMID 9802209]
   occurs in: cytosol [GO_REF:0000033, PMID 16823372]
   part of: 'de novo' IMP biosynthetic process [PMID 24186301]

16. glycine hydroxymethyltransferase activity, enabled by shm1 [biological aspect of ancestor: GO_REF:0000033]
   (6S)-5,6,7,8-tetrahydrofolate(2-) (located in cytosol) + L-serine zwitterion (located in cytosol) => glycine zwitterion (located in cytosol) + (6R)-5,10-methylenetetrahydrofolate(2-) (located in cytosol) [GO_REF:0000033]
   occurs in: cytosol [GO_REF:0000024]
   part of: tetrahydrofolate metabolic process [GO_REF:0000033]

17. methylenetetrahydrofolate reductase [NAD(P)H] activity, enabled by met11 [biological aspect of ancestor, mutant phenotype: GO_REF:0000033, PMID 12112238]
   (6R)-5,10-methylenetetrahydrofolate(2-) (located in cytosol) => (6S)-5-methyltetrahydrofolate(2-) (located in cytosol) [GO_REF:0000033, PMID 12112238]
   occurs in: cytosol [GO_REF:0000033]
   part of: tetrahydrofolate interconversion [GO_REF:0000033]

18. methylenetetrahydrofolate reductase [NAD(P)H] activity, enabled by met9 [biological aspect of ancestor, mutant phenotype: GO_REF:0000033, PMID 12112238]
   (6R)-5,10-methylenetetrahydrofolate(2-) (located in cytosol) => (6S)-5-methyltetrahydrofolate(2-) (located in cytosol) [GO_REF:0000033, PMID 12112238]
   occurs in: cytosol [GO_REF:0000033]
   part of: tetrahydrofolate interconversion [GO_REF:0000033]

19. methylenetetrahydrofolate dehydrogenase (NAD+) activity, enabled by mtd1 [biological aspect of ancestor, sequence orthology: GO_REF:0000024, GO_REF:0000033]
   (6R)-5,10-methylenetetrahydrofolate(2-) (located in cytosol) => (6R)-5,10-methenyltetrahydrofolate (located in cytosol) [GO_REF:0000024, GO_REF:0000033, PMID 12112238]
   occurs in: cytosol [PMID 16823372]
   part of: folic acid biosynthetic process [GO_REF:0000024]

20. methenyltetrahydrofolate cyclohydrolase activity, enabled by thf1 [biological aspect of ancestor, direct assay: GO_REF:0000033, PMID 8226914]
   (6R)-5,10-methenyltetrahydrofolate (located in cytosol) => (6R)-10-formyltetrahydrofolate(2-) (located in cytosol) [GO_REF:0000033, PMID 8226914]
   occurs in: cytosol [GO_REF:0000033, PMID 16823372]
   part of: tetrahydrofolate interconversion [PMID 8226914]

21. tetrahydrofolylpolyglutamate synthase activity, enabled by fol3 [biological aspect of ancestor: GO_REF:0000033]
   (6S)-5,6,7,8-tetrahydrofolate(2-) (located in cytosol) + L-glutamate(1-) (located in cytosol) => (6S)-5,6,7,8-tetrahydrofolyl-poly(gamma-glutamate) macromolecule (located in cytosol) [GO_REF:0000033]
   occurs in: cytosol [PMID 16823372]
   part of: tetrahydrofolylpolyglutamate biosynthetic process [GO_REF:0000036]

22. tetrahydrofolylpolyglutamate synthase activity, enabled by met7 [biological aspect of ancestor: GO_REF:0000033]
   (6S)-5,6,7,8-tetrahydrofolate(2-) (located in cytosol) + L-glutamate(1-) (located in cytosol) => (6S)-5,6,7,8-tetrahydrofolyl-poly(gamma-glutamate) macromolecule (located in cytosol) [GO_REF:0000033]
   occurs in: cytosol [PMID 16823372]
   part of: tetrahydrofolylpolyglutamate biosynthetic process [GO_REF:0000033]

Gene products: abz1, abz2, ade10, ade5, ade9, dfr1, fol1, fol2, fol3, met11, met7, met9, mtd1, shm1, thf1